Reactions recorded in HMDB (Homo sapiens)

6-{12-methyl-3,10-dioxatricyclo[7.5.0.0²,⁶]tetradeca-1(9),2(6),4,7,12-pentaen-4-yl}benzene-1,2,4-triol = 6-(2,5-dihydroxy-3-{12-methyl-3,10-dioxatricyclo[7.5.0.0²,⁶]tetradeca-1(9),2(6),4,7,12-pentaen-4-yl}phenoxy)-3,4,5-trihydroxyoxane-2-carboxylic acid
6-{12-methyl-3,10-dioxatricyclo[7.5.0.0²,⁶]tetradeca-1(9),2(6),4,7,12-pentaen-4-yl}benzene-1,2,4-triol = 6-(3,4-dihydroxy-5-{12-methyl-3,10-dioxatricyclo[7.5.0.0²,⁶]tetradeca-1(9),2(6),4,7,12-pentaen-4-yl}phenoxy)-3,4,5-trihydroxyoxane-2-carboxylic acid
5-{12-methyl-3,10-dioxatricyclo[7.5.0.0²,⁶]tetradeca-1(9),2(6),4,7,12-pentaen-4-yl}benzene-1,2,3-triol = 6-(2,6-dihydroxy-4-{12-methyl-3,10-dioxatricyclo[7.5.0.0²,⁶]tetradeca-1(9),2(6),4,7,12-pentaen-4-yl}phenoxy)-3,4,5-trihydroxyoxane-2-carboxylic acid
5-{12-methyl-3,10-dioxatricyclo[7.5.0.0²,⁶]tetradeca-1(9),2(6),4,7,12-pentaen-4-yl}benzene-1,2,3-triol = 6-(2,3-dihydroxy-5-{12-methyl-3,10-dioxatricyclo[7.5.0.0²,⁶]tetradeca-1(9),2(6),4,7,12-pentaen-4-yl}phenoxy)-3,4,5-trihydroxyoxane-2-carboxylic acid
5-{12-methyl-3,10-dioxatricyclo[7.5.0.0²,⁶]tetradeca-1(9),2(6),4,7,12-pentaen-4-yl}benzene-1,2,3-triol = (2,6-dihydroxy-4-{12-methyl-3,10-dioxatricyclo[7.5.0.0²,⁶]tetradeca-1(9),2(6),4,7,12-pentaen-4-yl}phenyl)oxidanesulfonic acid
5-{12-methyl-3,10,13-trioxatetracyclo[7.6.0.0²,⁶.0¹²,¹⁴]pentadeca-1(9),2(6),4,7-tetraen-4-yl}benzene-1,3-diol = 3,4,5-trihydroxy-6-(3-hydroxy-5-{12-methyl-3,10,13-trioxatetracyclo[7.6.0.0²,⁶.0¹²,¹⁴]pentadeca-1(9),2(6),4,7-tetraen-4-yl}phenoxy)oxane-2-carboxylic acid
5-{12-methyl-3,10,13-trioxatetracyclo[7.6.0.0²,⁶.0¹²,¹⁴]pentadeca-1(9),2(6),4,7-tetraen-4-yl}benzene-1,3-diol = 2-amino-4-({1-[(carboxymethyl)-C-hydroxycarbonimidoyl]-2-{[4-(3,5-dihydroxyphenyl)-13-hydroxy-12-methyl-3,10-dioxatricyclo[7.5.0.0²,⁶]tetradeca-1(9),2(6),4,7-tetraen-12-yl]sulfanyl}ethyl}-C-hydroxycarbonimidoyl)butanoic acid
5-{12-methyl-3,10,13-trioxatetracyclo[7.6.0.0²,⁶.0¹²,¹⁴]pentadeca-1(9),2(6),4,7-tetraen-4-yl}benzene-1,3-diol = 2-amino-4-({1-[(carboxymethyl)-C-hydroxycarbonimidoyl]-2-{[4-(3,5-dihydroxyphenyl)-12-hydroxy-12-methyl-3,10-dioxatricyclo[7.5.0.0²,⁶]tetradeca-1(9),2(6),4,7-tetraen-13-yl]sulfanyl}ethyl}-C-hydroxycarbonimidoyl)butanoic acid
6-{7-methoxy-12-methyl-3,10-dioxatricyclo[7.5.0.0²,⁶]tetradeca-1(9),2(6),4,7,12-pentaen-4-yl}benzene-1,2,4-triol = 6-(2,4-dihydroxy-6-{7-methoxy-12-methyl-3,10-dioxatricyclo[7.5.0.0²,⁶]tetradeca-1(9),2(6),4,7,12-pentaen-4-yl}phenoxy)-3,4,5-trihydroxyoxane-2-carboxylic acid
6-{7-methoxy-12-methyl-3,10-dioxatricyclo[7.5.0.0²,⁶]tetradeca-1(9),2(6),4,7,12-pentaen-4-yl}benzene-1,2,4-triol = 6-(2,5-dihydroxy-3-{7-methoxy-12-methyl-3,10-dioxatricyclo[7.5.0.0²,⁶]tetradeca-1(9),2(6),4,7,12-pentaen-4-yl}phenoxy)-3,4,5-trihydroxyoxane-2-carboxylic acid
6-{7-methoxy-12-methyl-3,10-dioxatricyclo[7.5.0.0²,⁶]tetradeca-1(9),2(6),4,7,12-pentaen-4-yl}benzene-1,2,4-triol = 6-(3,4-dihydroxy-5-{7-methoxy-12-methyl-3,10-dioxatricyclo[7.5.0.0²,⁶]tetradeca-1(9),2(6),4,7,12-pentaen-4-yl}phenoxy)-3,4,5-trihydroxyoxane-2-carboxylic acid
6-{7-methoxy-12-methyl-3,10-dioxatricyclo[7.5.0.0²,⁶]tetradeca-1(9),2(6),4,7,12-pentaen-4-yl}benzene-1,2,4-triol = 4-methoxy-5-{7-methoxy-12-methyl-3,10-dioxatricyclo[7.5.0.0²,⁶]tetradeca-1(9),2(6),4,7,12-pentaen-4-yl}benzene-1,3-diol
5-{7-methoxy-12-methyl-3,10-dioxatricyclo[7.5.0.0²,⁶]tetradeca-1(9),2(6),4,7,12-pentaen-4-yl}benzene-1,2,3-triol = 6-(2,6-dihydroxy-4-{7-methoxy-12-methyl-3,10-dioxatricyclo[7.5.0.0²,⁶]tetradeca-1(9),2(6),4,7,12-pentaen-4-yl}phenoxy)-3,4,5-trihydroxyoxane-2-carboxylic acid
5-{7-methoxy-12-methyl-3,10-dioxatricyclo[7.5.0.0²,⁶]tetradeca-1(9),2(6),4,7,12-pentaen-4-yl}benzene-1,2,3-triol = 6-(2,3-dihydroxy-5-{7-methoxy-12-methyl-3,10-dioxatricyclo[7.5.0.0²,⁶]tetradeca-1(9),2(6),4,7,12-pentaen-4-yl}phenoxy)-3,4,5-trihydroxyoxane-2-carboxylic acid
5-{7-methoxy-12-methyl-3,10-dioxatricyclo[7.5.0.0²,⁶]tetradeca-1(9),2(6),4,7,12-pentaen-4-yl}benzene-1,2,3-triol = (2,6-dihydroxy-4-{7-methoxy-12-methyl-3,10-dioxatricyclo[7.5.0.0²,⁶]tetradeca-1(9),2(6),4,7,12-pentaen-4-yl}phenyl)oxidanesulfonic acid
5-{7-hydroxy-12-methyl-3,10-dioxatricyclo[7.5.0.0²,⁶]tetradeca-1(9),2(6),4,7,12-pentaen-4-yl}benzene-1,3-diol = 3,4,5-trihydroxy-6-(3-hydroxy-5-{7-hydroxy-12-methyl-3,10-dioxatricyclo[7.5.0.0²,⁶]tetradeca-1(9),2(6),4,7,12-pentaen-4-yl}phenoxy)oxane-2-carboxylic acid
5-{7-hydroxy-12-methyl-3,10-dioxatricyclo[7.5.0.0²,⁶]tetradeca-1(9),2(6),4,7,12-pentaen-4-yl}benzene-1,3-diol = 6-{[4-(3,5-dihydroxyphenyl)-12-methyl-3,10-dioxatricyclo[7.5.0.0²,⁶]tetradeca-1,4,6,8,12-pentaen-7-yl]oxy}-3,4,5-trihydroxyoxane-2-carboxylic acid
5-[12-(hydroxymethyl)-7-methoxy-3,10-dioxatricyclo[7.5.0.0²,⁶]tetradeca-1(9),2(6),4,7,12-pentaen-4-yl]benzene-1,3-diol = 3,4,5-trihydroxy-6-{3-hydroxy-5-[12-(hydroxymethyl)-7-methoxy-3,10-dioxatricyclo[7.5.0.0²,⁶]tetradeca-1(9),2(6),4,7,12-pentaen-4-yl]phenoxy}oxane-2-carboxylic acid
5-[12-(hydroxymethyl)-7-methoxy-3,10-dioxatricyclo[7.5.0.0²,⁶]tetradeca-1(9),2(6),4,7,12-pentaen-4-yl]benzene-1,3-diol = {[4-(3,5-dihydroxyphenyl)-7-methoxy-3,10-dioxatricyclo[7.5.0.0²,⁶]tetradeca-1(9),2(6),4,7,12-pentaen-12-yl]methoxy}sulfonic acid
5-{7-methoxy-12-methyl-3,10,13-trioxatetracyclo[7.6.0.0²,⁶.0¹²,¹⁴]pentadeca-1(9),2(6),4,7-tetraen-4-yl}benzene-1,3-diol = 3,4,5-trihydroxy-6-(3-hydroxy-5-{7-methoxy-12-methyl-3,10,13-trioxatetracyclo[7.6.0.0²,⁶.0¹²,¹⁴]pentadeca-1(9),2(6),4,7-tetraen-4-yl}phenoxy)oxane-2-carboxylic acid
5-{7-methoxy-12-methyl-3,10,13-trioxatetracyclo[7.6.0.0²,⁶.0¹²,¹⁴]pentadeca-1(9),2(6),4,7-tetraen-4-yl}benzene-1,3-diol = 2-amino-4-({1-[(carboxymethyl)-C-hydroxycarbonimidoyl]-2-{[4-(3,5-dihydroxyphenyl)-13-hydroxy-7-methoxy-12-methyl-3,10-dioxatricyclo[7.5.0.0²,⁶]tetradeca-1(9),2(6),4,7-tetraen-12-yl]sulfanyl}ethyl}-C-hydroxycarbonimidoyl)butanoic acid
3-[7-methoxy-3-methyl-2-(3,4,5-trimethoxyphenyl)-2,3-dihydro-1-benzofuran-5-yl]prop-2-en-1-ol = 3,4,5-trihydroxy-6-({3-[7-methoxy-3-methyl-2-(3,4,5-trimethoxyphenyl)-2,3-dihydro-1-benzofuran-5-yl]prop-2-en-1-yl}oxy)oxane-2-carboxylic acid
7-methoxy-3-methyl-5-(prop-1-en-1-yl)-2-(3,4,5-trimethoxyphenyl)-2,3-dihydro-1-benzofuran-3-ol = 3,4,5-trihydroxy-6-{[7-methoxy-3-methyl-5-(prop-1-en-1-yl)-2-(3,4,5-trimethoxyphenyl)-2,3-dihydro-1-benzofuran-3-yl]oxy}oxane-2-carboxylic acid
7-methoxy-3-methyl-5-(prop-1-en-1-yl)-2-(3,4,5-trimethoxyphenyl)-2,3-dihydro-1-benzofuran-6-ol = 3,4,5-trihydroxy-6-{[7-methoxy-3-methyl-5-(prop-1-en-1-yl)-2-(3,4,5-trimethoxyphenyl)-2,3-dihydro-1-benzofuran-6-yl]oxy}oxane-2-carboxylic acid
2,3-dimethoxy-5-[7-methoxy-3-methyl-5-(prop-1-en-1-yl)-2,3-dihydro-1-benzofuran-2-yl]phenol = 6-{2,3-dimethoxy-5-[7-methoxy-3-methyl-5-(prop-1-en-1-yl)-2,3-dihydro-1-benzofuran-2-yl]phenoxy}-3,4,5-trihydroxyoxane-2-carboxylic acid
2,6-dimethoxy-4-[7-methoxy-3-methyl-5-(prop-1-en-1-yl)-2,3-dihydro-1-benzofuran-2-yl]phenol = 6-{2,6-dimethoxy-4-[7-methoxy-3-methyl-5-(prop-1-en-1-yl)-2,3-dihydro-1-benzofuran-2-yl]phenoxy}-3,4,5-trihydroxyoxane-2-carboxylic acid
7-methoxy-3-methyl-5-(3-methyloxiran-2-yl)-2-(3,4,5-trimethoxyphenyl)-2,3-dihydro-1-benzofuran = 2-amino-4-({1-[(carboxymethyl)-C-hydroxycarbonimidoyl]-2-({1-hydroxy-1-[7-methoxy-3-methyl-2-(3,4,5-trimethoxyphenyl)-2,3-dihydro-1-benzofuran-5-yl]propan-2-yl}sulfanyl)ethyl}-C-hydroxycarbonimidoyl)butanoic acid
7-methoxy-3-methyl-5-(3-methyloxiran-2-yl)-2-(3,4,5-trimethoxyphenyl)-2,3-dihydro-1-benzofuran = 2-amino-4-({1-[(carboxymethyl)-C-hydroxycarbonimidoyl]-2-({2-hydroxy-1-[7-methoxy-3-methyl-2-(3,4,5-trimethoxyphenyl)-2,3-dihydro-1-benzofuran-5-yl]propyl}sulfanyl)ethyl}-C-hydroxycarbonimidoyl)butanoic acid
[7-methoxy-5-(prop-1-en-1-yl)-2-(3,4,5-trimethoxyphenyl)-2,3-dihydro-1-benzofuran-3-yl]methanol = 3,4,5-trihydroxy-6-{[7-methoxy-5-(prop-1-en-1-yl)-2-(3,4,5-trimethoxyphenyl)-2,3-dihydro-1-benzofuran-3-yl]methoxy}oxane-2-carboxylic acid
4-hydroxy-2,6-dimethoxy-4-[7-methoxy-3-methyl-5-(prop-1-en-1-yl)-2,3-dihydro-1-benzofuran-2-yl]cyclohexa-2,5-dien-1-one = 6-({3,5-dimethoxy-1-[7-methoxy-3-methyl-5-(prop-1-en-1-yl)-2,3-dihydro-1-benzofuran-2-yl]-4-oxocyclohexa-2,5-dien-1-yl}oxy)-3,4,5-trihydroxyoxane-2-carboxylic acid
2,12-dihydroxy-11-(3-hydroxyphenyl)-4,6,10-trioxatricyclo[7.4.0.0³,⁷]trideca-1,3(7),8-trien-13-one = 6-(3-{2,12-dihydroxy-13-oxo-4,6,10-trioxatricyclo[7.4.0.0³,⁷]trideca-1,3(7),8-trien-11-yl}phenoxy)-3,4,5-trihydroxyoxane-2-carboxylic acid
2,12-dihydroxy-11-(3-hydroxyphenyl)-4,6,10-trioxatricyclo[7.4.0.0³,⁷]trideca-1,3(7),8-trien-13-one = 3,4,5-trihydroxy-6-{[12-hydroxy-11-(3-hydroxyphenyl)-13-oxo-4,6,10-trioxatricyclo[7.4.0.0³,⁷]trideca-1,3(7),8-trien-2-yl]oxy}oxane-2-carboxylic acid
2,12-dihydroxy-11-(4-hydroxyphenyl)-4,6,10-trioxatricyclo[7.4.0.0³,⁷]trideca-1,3(7),8-trien-13-one = 6-(4-{2,12-dihydroxy-13-oxo-4,6,10-trioxatricyclo[7.4.0.0³,⁷]trideca-1,3(7),8-trien-11-yl}phenoxy)-3,4,5-trihydroxyoxane-2-carboxylic acid
2,12-dihydroxy-11-(4-hydroxyphenyl)-4,6,10-trioxatricyclo[7.4.0.0³,⁷]trideca-1,3(7),8-trien-13-one = 3,4,5-trihydroxy-6-{[12-hydroxy-11-(4-hydroxyphenyl)-13-oxo-4,6,10-trioxatricyclo[7.4.0.0³,⁷]trideca-1,3(7),8-trien-2-yl]oxy}oxane-2-carboxylic acid
2,12-dihydroxy-11-(2-hydroxyphenyl)-4,6,10-trioxatricyclo[7.4.0.0³,⁷]trideca-1,3(7),8-trien-13-one = 6-(2-{2,12-dihydroxy-13-oxo-4,6,10-trioxatricyclo[7.4.0.0³,⁷]trideca-1,3(7),8-trien-11-yl}phenoxy)-3,4,5-trihydroxyoxane-2-carboxylic acid
2,12-dihydroxy-11-(2-hydroxyphenyl)-4,6,10-trioxatricyclo[7.4.0.0³,⁷]trideca-1,3(7),8-trien-13-one = 3,4,5-trihydroxy-6-{[12-hydroxy-11-(2-hydroxyphenyl)-13-oxo-4,6,10-trioxatricyclo[7.4.0.0³,⁷]trideca-1,3(7),8-trien-2-yl]oxy}oxane-2-carboxylic acid
3,5,7-trihydroxy-2-[7-hydroxy-3-(hydroxymethyl)-2-(3-methoxyphenyl)-2,3-dihydro-1-benzofuran-4-yl]-3,4-dihydro-2H-1-benzopyran-4-one = 6-({3,7-dihydroxy-2-[7-hydroxy-3-(hydroxymethyl)-2-(3-methoxyphenyl)-2,3-dihydro-1-benzofuran-4-yl]-4-oxo-3,4-dihydro-2H-1-benzopyran-5-yl}oxy)-3,4,5-trihydroxyoxane-2-carboxylic acid
3,5,7-trihydroxy-2-[7-hydroxy-3-(hydroxymethyl)-2-(3-methoxyphenyl)-2,3-dihydro-1-benzofuran-4-yl]-3,4-dihydro-2H-1-benzopyran-4-one = 6-({3,5-dihydroxy-2-[7-hydroxy-3-(hydroxymethyl)-2-(3-methoxyphenyl)-2,3-dihydro-1-benzofuran-4-yl]-4-oxo-3,4-dihydro-2H-1-benzopyran-7-yl}oxy)-3,4,5-trihydroxyoxane-2-carboxylic acid
3,5,7-trihydroxy-2-[7-hydroxy-3-(hydroxymethyl)-2-(3-methoxyphenyl)-2,3-dihydro-1-benzofuran-4-yl]-3,4-dihydro-2H-1-benzopyran-4-one = 3,4,5-trihydroxy-6-{[3-(hydroxymethyl)-2-(3-methoxyphenyl)-4-(3,5,7-trihydroxy-4-oxo-3,4-dihydro-2H-1-benzopyran-2-yl)-2,3-dihydro-1-benzofuran-7-yl]oxy}oxane-2-carboxylic acid
3,5,7-trihydroxy-2-[7-hydroxy-3-(hydroxymethyl)-2-(3-methoxyphenyl)-2,3-dihydro-1-benzofuran-4-yl]-3,4-dihydro-2H-1-benzopyran-4-one = {[7-hydroxy-2-(3-methoxyphenyl)-4-(3,5,7-trihydroxy-4-oxo-3,4-dihydro-2H-1-benzopyran-2-yl)-2,3-dihydro-1-benzofuran-3-yl]methoxy}sulfonic acid
3,5,7-trihydroxy-2-[7-hydroxy-3-(hydroxymethyl)-2-(3-methoxyphenyl)-2,3-dihydro-1-benzofuran-4-yl]-3,4-dihydro-2H-1-benzopyran-4-one = {5,7-dihydroxy-2-[7-hydroxy-3-(hydroxymethyl)-2-(3-methoxyphenyl)-2,3-dihydro-1-benzofuran-4-yl]-4-oxo-3,4-dihydro-2H-1-benzopyran-3-yl}oxidanesulfonic acid
2-[2-(3,4-dihydroxyphenyl)-7-hydroxy-3-(hydroxymethyl)-2,3-dihydro-1-benzofuran-5-yl]-5,7-dihydroxy-3,4-dihydro-2H-1-benzopyran-4-one = 6-({2-[2-(3,4-dihydroxyphenyl)-7-hydroxy-3-(hydroxymethyl)-2,3-dihydro-1-benzofuran-5-yl]-5-hydroxy-4-oxo-3,4-dihydro-2H-1-benzopyran-7-yl}oxy)-3,4,5-trihydroxyoxane-2-carboxylic acid
2-[2-(3,4-dihydroxyphenyl)-7-hydroxy-3-(hydroxymethyl)-2,3-dihydro-1-benzofuran-5-yl]-5,7-dihydroxy-3,4-dihydro-2H-1-benzopyran-4-one = 6-({2-[2-(3,4-dihydroxyphenyl)-7-hydroxy-3-(hydroxymethyl)-2,3-dihydro-1-benzofuran-5-yl]-7-hydroxy-4-oxo-3,4-dihydro-2H-1-benzopyran-5-yl}oxy)-3,4,5-trihydroxyoxane-2-carboxylic acid
2-[2-(3,4-dihydroxyphenyl)-7-hydroxy-3-(hydroxymethyl)-2,3-dihydro-1-benzofuran-5-yl]-5,7-dihydroxy-3,4-dihydro-2H-1-benzopyran-4-one = 6-{[5-(5,7-dihydroxy-4-oxo-3,4-dihydro-2H-1-benzopyran-2-yl)-2-(3,4-dihydroxyphenyl)-3-(hydroxymethyl)-2,3-dihydro-1-benzofuran-7-yl]oxy}-3,4,5-trihydroxyoxane-2-carboxylic acid
2-[2-(3,4-dihydroxyphenyl)-7-hydroxy-3-(hydroxymethyl)-2,3-dihydro-1-benzofuran-5-yl]-5,7-dihydroxy-3,4-dihydro-2H-1-benzopyran-4-one = 6-{4-[5-(5,7-dihydroxy-4-oxo-3,4-dihydro-2H-1-benzopyran-2-yl)-7-hydroxy-3-(hydroxymethyl)-2,3-dihydro-1-benzofuran-2-yl]-2-hydroxyphenoxy}-3,4,5-trihydroxyoxane-2-carboxylic acid
2-[2-(3,4-dihydroxyphenyl)-7-hydroxy-3-(hydroxymethyl)-2,3-dihydro-1-benzofuran-5-yl]-5,7-dihydroxy-3,4-dihydro-2H-1-benzopyran-4-one = 6-{5-[5-(5,7-dihydroxy-4-oxo-3,4-dihydro-2H-1-benzopyran-2-yl)-7-hydroxy-3-(hydroxymethyl)-2,3-dihydro-1-benzofuran-2-yl]-2-hydroxyphenoxy}-3,4,5-trihydroxyoxane-2-carboxylic acid
2-[2-(3,4-dihydroxyphenyl)-7-hydroxy-3-(hydroxymethyl)-2,3-dihydro-1-benzofuran-5-yl]-5,7-dihydroxy-3,4-dihydro-2H-1-benzopyran-4-one = {5-[5-(5,7-dihydroxy-4-oxo-3,4-dihydro-2H-1-benzopyran-2-yl)-7-hydroxy-3-(hydroxymethyl)-2,3-dihydro-1-benzofuran-2-yl]-2-hydroxyphenyl}oxidanesulfonic acid
2-[2-(3,4-dihydroxyphenyl)-7-hydroxy-3-(hydroxymethyl)-2,3-dihydro-1-benzofuran-5-yl]-5,7-dihydroxy-3,4-dihydro-2H-1-benzopyran-4-one = {[5-(5,7-dihydroxy-4-oxo-3,4-dihydro-2H-1-benzopyran-2-yl)-2-(3,4-dihydroxyphenyl)-7-hydroxy-2,3-dihydro-1-benzofuran-3-yl]methoxy}sulfonic acid
2-[2-(3,4-dihydroxy-5-methoxyphenyl)-7-hydroxy-3-(hydroxymethyl)-2,3-dihydro-1-benzofuran-5-yl]-5,7-dihydroxy-3,4-dihydro-2H-1-benzopyran-4-one = 6-{5-[5-(5,7-dihydroxy-4-oxo-3,4-dihydro-2H-1-benzopyran-2-yl)-7-hydroxy-3-(hydroxymethyl)-2,3-dihydro-1-benzofuran-2-yl]-2-hydroxy-3-methoxyphenoxy}-3,4,5-trihydroxyoxane-2-carboxylic acid
2-[2-(3,4-dihydroxy-5-methoxyphenyl)-7-hydroxy-3-(hydroxymethyl)-2,3-dihydro-1-benzofuran-5-yl]-5,7-dihydroxy-3,4-dihydro-2H-1-benzopyran-4-one = 6-({2-[2-(3,4-dihydroxy-5-methoxyphenyl)-7-hydroxy-3-(hydroxymethyl)-2,3-dihydro-1-benzofuran-5-yl]-5-hydroxy-4-oxo-3,4-dihydro-2H-1-benzopyran-7-yl}oxy)-3,4,5-trihydroxyoxane-2-carboxylic acid
2-[2-(3,4-dihydroxy-5-methoxyphenyl)-7-hydroxy-3-(hydroxymethyl)-2,3-dihydro-1-benzofuran-5-yl]-5,7-dihydroxy-3,4-dihydro-2H-1-benzopyran-4-one = 6-({2-[2-(3,4-dihydroxy-5-methoxyphenyl)-7-hydroxy-3-(hydroxymethyl)-2,3-dihydro-1-benzofuran-5-yl]-7-hydroxy-4-oxo-3,4-dihydro-2H-1-benzopyran-5-yl}oxy)-3,4,5-trihydroxyoxane-2-carboxylic acid
2-[2-(3,4-dihydroxy-5-methoxyphenyl)-7-hydroxy-3-(hydroxymethyl)-2,3-dihydro-1-benzofuran-5-yl]-5,7-dihydroxy-3,4-dihydro-2H-1-benzopyran-4-one = 6-{[5-(5,7-dihydroxy-4-oxo-3,4-dihydro-2H-1-benzopyran-2-yl)-2-(3,4-dihydroxy-5-methoxyphenyl)-3-(hydroxymethyl)-2,3-dihydro-1-benzofuran-7-yl]oxy}-3,4,5-trihydroxyoxane-2-carboxylic acid
2-[2-(3,4-dihydroxy-5-methoxyphenyl)-7-hydroxy-3-(hydroxymethyl)-2,3-dihydro-1-benzofuran-5-yl]-5,7-dihydroxy-3,4-dihydro-2H-1-benzopyran-4-one = 6-{4-[5-(5,7-dihydroxy-4-oxo-3,4-dihydro-2H-1-benzopyran-2-yl)-7-hydroxy-3-(hydroxymethyl)-2,3-dihydro-1-benzofuran-2-yl]-2-hydroxy-6-methoxyphenoxy}-3,4,5-trihydroxyoxane-2-carboxylic acid
2-[2-(3,4-dihydroxy-5-methoxyphenyl)-7-hydroxy-3-(hydroxymethyl)-2,3-dihydro-1-benzofuran-5-yl]-5,7-dihydroxy-3,4-dihydro-2H-1-benzopyran-4-one = {4-[5-(5,7-dihydroxy-4-oxo-3,4-dihydro-2H-1-benzopyran-2-yl)-7-hydroxy-3-(hydroxymethyl)-2,3-dihydro-1-benzofuran-2-yl]-2-hydroxy-6-methoxyphenyl}oxidanesulfonic acid
2-[2-(3,4-dihydroxy-5-methoxyphenyl)-7-hydroxy-3-(hydroxymethyl)-2,3-dihydro-1-benzofuran-5-yl]-5,7-dihydroxy-3,4-dihydro-2H-1-benzopyran-4-one = {[5-(5,7-dihydroxy-4-oxo-3,4-dihydro-2H-1-benzopyran-2-yl)-2-(3,4-dihydroxy-5-methoxyphenyl)-7-hydroxy-2,3-dihydro-1-benzofuran-3-yl]methoxy}sulfonic acid
2-[2-(3,4-dihydroxy-5-methoxyphenyl)-7-hydroxy-3-(hydroxymethyl)-2,3-dihydro-1-benzofuran-5-yl]-5,7-dihydroxy-3,4-dihydro-2H-1-benzopyran-4-one = 5,7-dihydroxy-2-[7-hydroxy-2-(4-hydroxy-3,5-dimethoxyphenyl)-3-(hydroxymethyl)-2,3-dihydro-1-benzofuran-5-yl]-3,4-dihydro-2H-1-benzopyran-4-one
5-(5,7-dihydroxy-4-oxo-3,4-dihydro-2H-1-benzopyran-2-yl)-7-hydroxy-2-(4-hydroxy-3-methoxyphenyl)-2,3-dihydro-1-benzofuran-3-carbaldehyde = 6-({2-[3-formyl-7-hydroxy-2-(4-hydroxy-3-methoxyphenyl)-2,3-dihydro-1-benzofuran-5-yl]-5-hydroxy-4-oxo-3,4-dihydro-2H-1-benzopyran-7-yl}oxy)-3,4,5-trihydroxyoxane-2-carboxylic acid
5-(5,7-dihydroxy-4-oxo-3,4-dihydro-2H-1-benzopyran-2-yl)-7-hydroxy-2-(4-hydroxy-3-methoxyphenyl)-2,3-dihydro-1-benzofuran-3-carbaldehyde = 6-({2-[3-formyl-7-hydroxy-2-(4-hydroxy-3-methoxyphenyl)-2,3-dihydro-1-benzofuran-5-yl]-7-hydroxy-4-oxo-3,4-dihydro-2H-1-benzopyran-5-yl}oxy)-3,4,5-trihydroxyoxane-2-carboxylic acid
5-(5,7-dihydroxy-4-oxo-3,4-dihydro-2H-1-benzopyran-2-yl)-7-hydroxy-2-(4-hydroxy-3-methoxyphenyl)-2,3-dihydro-1-benzofuran-3-carbaldehyde = 6-{[5-(5,7-dihydroxy-4-oxo-3,4-dihydro-2H-1-benzopyran-2-yl)-3-formyl-2-(4-hydroxy-3-methoxyphenyl)-2,3-dihydro-1-benzofuran-7-yl]oxy}-3,4,5-trihydroxyoxane-2-carboxylic acid
5-(5,7-dihydroxy-4-oxo-3,4-dihydro-2H-1-benzopyran-2-yl)-7-hydroxy-2-(4-hydroxy-3-methoxyphenyl)-2,3-dihydro-1-benzofuran-3-carbaldehyde = 6-{4-[5-(5,7-dihydroxy-4-oxo-3,4-dihydro-2H-1-benzopyran-2-yl)-3-formyl-7-hydroxy-2,3-dihydro-1-benzofuran-2-yl]-2-methoxyphenoxy}-3,4,5-trihydroxyoxane-2-carboxylic acid